# Vernadigin
KEGG compound C08884
Also called: Strophadogenin 3-O-beta-D-diginoside

## Properties
- Formula: C30H44O10
- Exact mass: 564.2934
- Mol weight: 564.66

## Classification
- Phytochemical compounds > Terpenoids > Steroids > Cardanolide
- Glycosides > O-glycosides > Cardiac glycosides

## Cross-references
- CAS: 30285-47-3
- PubChem: 11077
- KNApSAcK: C00003641
- NIKKAJI: J2.767.275B
